RHEA:24624: threonine--tRNA ligase (part 1 of 3)

Enzyme classification: EC 6.1.1.3, threonine--tRNA ligase
Equation: tRNA(Thr) + L-threonine + ATP = L-threonyl-tRNA(Thr) + AMP + diphosphate + H(+)
Left side:
- tRNA(Thr): GENERIC:9670; reactive part AMP 3'-end residue (CHEBI:78442)
- L-threonine [L-threonine zwitterion]: CHEBI:57926; formula C4H9NO3, charge 0; SMILES C[C@@H](O)[C@H]([NH3+])C(=O)[O-]
- ATP [ATP(4−)]: CHEBI:30616; formula C10H12N5O13P3, charge -4; SMILES Nc1ncnc2c1ncn2[C@@H]1O[C@H](COP(=O)([O-])OP(=O)([O-])OP(=O)([O-])[O-])[C@@H](O)[C@H]1O
Right side:
- L-threonyl-tRNA(Thr): GENERIC:9704; reactive part 3'-(L-threonyl)adenylyl group (CHEBI:78534)
- AMP [adenosine 5'-monophosphate(2−)]: CHEBI:456215; formula C10H12N5O7P, charge -2; SMILES Nc1ncnc2c1ncn2[C@@H]1O[C@H](COP(=O)([O-])[O-])[C@@H](O)[C@H]1O
- diphosphate [diphosphate(3−)]: CHEBI:33019; formula HO7P2, charge -3; SMILES O=P([O-])([O-])OP(=O)([O-])O
- H(+) [hydron]: CHEBI:15378; formula H, charge 1; SMILES [H+]
Reaction SMILES (left to right): *P(=O)([O-])OC[C@H]1O[C@@H](N2C=NC3=C(N)N=CN=C32)[C@H](O)[C@@H]1O.C[C@@H](O)[C@H]([NH3+])C(=O)[O-].NC1=NC=NC2=C1N=CN2[C@@H]1O[C@H](COP(=O)([O-])OP(=O)([O-])OP(=O)([O-])[O-])[C@@H](O)[C@H]1O>>*P(=O)([O-])OC[C@H]1O[C@@H](N2C=NC3=C2N=CN=C3N)[C@H](O)[C@@H]1OC(=O)[C@@H](N)[C@@H](C)O.NC1=NC=NC2=C1N=CN2[C@@H]1O[C@H](COP(=O)([O-])[O-])[C@@H](O)[C@H]1O.O=P([O-])([O-])OP(=O)([O-])O.[H+]
Status: approved, chemically balanced.
Gene Ontology function: GO:0004829 threonine-tRNA ligase activity
Cross-references: EcoCyc THREONINE--TRNA-LIGASE-RXN; MetaCyc THREONINE--TRNA-LIGASE-RXN; KEGG R03663

Enzymes curated in Swiss-Prot (701 proteins, 689 organisms):
- Escherichia coli (strain K12): thrS, Threonine--tRNA ligase (P0A8M3; experimental; PMID:10319817, PMID:10881191, PMID:18997014)
- Homo sapiens (Human): TARS3, Threonine--tRNA ligase 2, cytoplasmic (A2RTX5; by similarity); TARS1, Threonine--tRNA ligase 1, cytoplasmic (P26639; experimental; PMID:25824639); TARS2, Threonine--tRNA ligase, mitochondrial (Q9BW92; experimental; PMID:26811336)
- Mus musculus (Mouse): Tars2, Threonine--tRNA ligase, mitochondrial (Q3UQ84; by similarity); Tars3, Threonine--tRNA ligase 2, cytoplasmic (Q8BLY2; experimental; PMID:29579307); Tars1, Threonine--tRNA ligase 1, cytoplasmic (Q9D0R2; experimental; PMID:29579307)
- Acetivibrio thermocellus (strain ATCC 27405 / DSM 1237 / JCM 9322 / NBRC 103400 / NCIMB 10682 / NRRL B-4536 / VPI 7372) (Clostridium thermocellum): thrS, Threonine--tRNA ligase (A3DET1; by sequence model)
- Acholeplasma laidlawii (strain PG-8A): thrS, Threonine--tRNA ligase (A9NF46; by sequence model)
- Acidiphilium cryptum (strain JF-5): thrS, Threonine--tRNA ligase (A5G0L2; by sequence model)
- Acidithiobacillus ferrooxidans (strain ATCC 23270 / DSM 14882 / CIP 104768 / NCIMB 8455) (Ferrobacillus ferrooxidans (strain ATCC 23270)): thrS, Threonine--tRNA ligase (B7J7T0; by sequence model)
- Acidithiobacillus ferrooxidans (strain ATCC 53993 / BNL-5-31) (Leptospirillum ferrooxidans (ATCC 53993)): thrS, Threonine--tRNA ligase (B5EN57; by sequence model)
- Acidobacterium capsulatum (strain ATCC 51196 / DSM 11244 / BCRC 80197 / JCM 7670 / NBRC 15755 / NCIMB 13165 / 161): thrS, Threonine--tRNA ligase (C1F9K5; by sequence model)
- Acidovorax ebreus (strain TPSY) (Diaphorobacter sp. (strain TPSY)): thrS, Threonine--tRNA ligase (B9MHX8; by sequence model)
- Acidovorax sp. (strain JS42): thrS, Threonine--tRNA ligase (A1W8I6; by sequence model)
- Acinetobacter baumannii (strain AB0057): thrS, Threonine--tRNA ligase (B7I688; by sequence model)
- Acinetobacter baumannii (strain AB307-0294): thrS, Threonine--tRNA ligase (B7H005; by sequence model)
- Acinetobacter baumannii (strain ACICU): thrS, Threonine--tRNA ligase (B2HTH0; by sequence model)
- Acinetobacter baumannii (strain ATCC 17978 / DSM 105126 / CIP 53.77 / LMG 1025 / NCDC KC755 / 5377): thrS, Threonine--tRNA ligase (A3M299; by sequence model)
- Acinetobacter baumannii (strain AYE): thrS, Threonine--tRNA ligase (B0V5P2; by sequence model)
- Acinetobacter baumannii (strain SDF): thrS, Threonine--tRNA ligase (B0VKJ4; by sequence model)
- Acinetobacter baylyi (strain ATCC 33305 / BD413 / ADP1): thrS, Threonine--tRNA ligase (Q6F860; by sequence model)
- Actinobacillus pleuropneumoniae serotype 3 (strain JL03): thrS, Threonine--tRNA ligase (B0BSM2; by sequence model)
- Actinobacillus pleuropneumoniae serotype 5b (strain L20): thrS, Threonine--tRNA ligase (A3MYU1; by sequence model)
- Actinobacillus pleuropneumoniae serotype 7 (strain AP76): thrS, Threonine--tRNA ligase (B3H061; by sequence model)
- Actinobacillus succinogenes (strain ATCC 55618 / DSM 22257 / CCUG 43843 / 130Z): thrS, Threonine--tRNA ligase (A6VNZ2; by sequence model)
- Aeromonas hydrophila subsp. hydrophila (strain ATCC 7966 / DSM 30187 / BCRC 13018 / CCUG 14551 / JCM 1027 / KCTC 2358 / NCIMB 9240 / NCTC 8049): thrS, Threonine--tRNA ligase (A0KKP9; by sequence model)
- Aeromonas salmonicida (strain A449): thrS, Threonine--tRNA ligase (A4SMA4; by sequence model)
- Aeropyrum pernix (strain ATCC 700893 / DSM 11879 / JCM 9820 / NBRC 100138 / K1): thrS-cat, Threonine--tRNA ligase catalytic subunit (Q9YDW0; by sequence model)
- Agrobacterium fabrum (strain C58 / ATCC 33970) (Agrobacterium tumefaciens (strain C58)): thrS, Threonine--tRNA ligase (Q8UEL1; by sequence model)
- Alkalilimnicola ehrlichii (strain ATCC BAA-1101 / DSM 17681 / MLHE-1): thrS, Threonine--tRNA ligase (Q0AAL5; by sequence model)
- Alteromonas mediterranea (strain DSM 17117 / CIP 110805 / LMG 28347 / Deep ecotype): thrS, Threonine--tRNA ligase (B4RSL8; by sequence model)
- Anaeromyxobacter dehalogenans (strain 2CP-C): thrS, Threonine--tRNA ligase (Q2IJC0; by sequence model)
- Anaeromyxobacter dehalogenans (strain ATCC BAA-258 / DSM 21875 / 2CP-1): thrS, Threonine--tRNA ligase (B8J823; by sequence model)
- Anaeromyxobacter sp. (strain K): thrS, Threonine--tRNA ligase (B4UAM8; by sequence model)
- Anaplasma marginale (strain Florida): thrS, Threonine--tRNA ligase (B9KH76; by sequence model)
- Anaplasma marginale (strain St. Maries): thrS, Threonine--tRNA ligase (Q5P9F6; by sequence model)
- Anoxybacillus flavithermus (strain DSM 21510 / WK1): thrS, Threonine--tRNA ligase (B7GGN9; by sequence model)
- Aquifex aeolicus (strain VF5): thrS, Threonine--tRNA ligase (O67583; by sequence model)
- Arabidopsis thaliana (Mouse-ear cress): EMB2761, Threonine--tRNA ligase, chloroplastic/mitochondrial 2 (F4IFC5; curator inference); THRRS, Threonine--tRNA ligase, mitochondrial 1 (O04630; curator inference); At1g17960, Probable threonine--tRNA ligase, cytoplasmic (Q8GZ45)
- Archaeoglobus fulgidus (strain ATCC 49558 / DSM 4304 / JCM 9628 / NBRC 100126 / VC-16): thrS, Threonine--tRNA ligase (O29703; by sequence model)
- Aromatoleum aromaticum (strain DSM 19018 / LMG 30748 / EbN1) (Azoarcus sp. (strain EbN1)): thrS, Threonine--tRNA ligase (Q5P7X5; by sequence model)
- Arthrobacter sp. (strain FB24): thrS, Threonine--tRNA ligase (A0JXC7; by sequence model)
- Aster yellows witches'-broom phytoplasma (strain AYWB): thrS, Threonine--tRNA ligase (Q2NIG3; by sequence model)
- Azoarcus olearius: thrS, Threonine--tRNA ligase (A1K4E1; by sequence model)
- Azobacteroides pseudotrichonymphae genomovar. CFP2: thrS, Threonine--tRNA ligase (B6YQ95; by sequence model)
- Azotobacter vinelandii (strain DJ / ATCC BAA-1303): thrS, Threonine--tRNA ligase (C1DF42; by sequence model)
- Bacillus subtilis (strain 168): thrS, Threonine--tRNA ligase 1 (P18255; by sequence model); thrZ, Threonine--tRNA ligase 2 (P18256; by sequence model)
- Bacillus velezensis (strain DSM 23117 / BGSC 10A6 / LMG 26770 / FZB42) (Bacillus amyloliquefaciens subsp. plantarum): thrS, Threonine--tRNA ligase (A7Z7I1; by sequence model)
- Bacteroides fragilis (strain ATCC 25285 / DSM 2151 / CCUG 4856 / JCM 11019 / LMG 10263 / NCTC 9343 / Onslow / VPI 2553 / EN-2): thrS, Threonine--tRNA ligase (Q5LEQ6; by sequence model)
- Bacteroides fragilis (strain YCH46): thrS, Threonine--tRNA ligase (Q64VP2; by sequence model)
- Bacteroides thetaiotaomicron (strain ATCC 29148 / DSM 2079 / JCM 5827 / CCUG 10774 / NCTC 10582 / VPI-5482 / E50): thrS, Threonine--tRNA ligase (Q8AAP2; by sequence model)
- Bartonella bacilliformis (strain ATCC 35685 / KC583 / Herrer 020/F12,63): thrS, Threonine--tRNA ligase (A1USJ2; by sequence model)
- Bartonella henselae (strain ATCC 49882 / DSM 28221 / CCUG 30454 / Houston 1) (Rochalimaea henselae): thrS, Threonine--tRNA ligase (Q6G3K1; by sequence model)
- Bartonella quintana (strain Toulouse) (Rochalimaea quintana): thrS, Threonine--tRNA ligase (Q6FZZ7; by sequence model)
- Bartonella tribocorum (strain DSM 28219 / CCUG 45778 / CIP 105476 / IBS 506): thrS, Threonine--tRNA ligase (A9IVB0; by sequence model)
- Baumannia cicadellinicola subsp. Homalodisca coagulata: thrS, Threonine--tRNA ligase (Q1LT04; by sequence model)
- Bdellovibrio bacteriovorus (strain ATCC 15356 / DSM 50701 / NCIMB 9529 / HD100): thrS, Threonine--tRNA ligase (Q6MML0; by sequence model)
- Bifidobacterium animalis subsp. lactis (strain AD011): thrS, Threonine--tRNA ligase (B8DUF4; by sequence model)
- Bifidobacterium longum (strain DJO10A): thrS, Threonine--tRNA ligase (B3DRX5; by sequence model)
- Bifidobacterium longum (strain NCC 2705): thrS, Threonine--tRNA ligase (Q8G6C2; by sequence model)
- Bifidobacterium longum subsp. infantis (strain ATCC 15697 / DSM 20088 / JCM 1222 / NCTC 11817 / S12): thrS, Threonine--tRNA ligase (B7GR13; by sequence model)
- Bordetella avium (strain 197N): thrS, Threonine--tRNA ligase (Q2L2M5; by sequence model)
- Bordetella bronchiseptica (strain ATCC BAA-588 / NCTC 13252 / RB50) (Alcaligenes bronchisepticus): thrS, Threonine--tRNA ligase (Q7WKF7; by sequence model)
- Bordetella parapertussis (strain 12822 / ATCC BAA-587 / NCTC 13253): thrS, Threonine--tRNA ligase (Q7W912; by sequence model)
- Bordetella pertussis (strain Tohama I / ATCC BAA-589 / NCTC 13251): thrS, Threonine--tRNA ligase (Q7VY64; by sequence model)
- Bordetella petrii (strain ATCC BAA-461 / DSM 12804 / CCUG 43448 / CIP 107267 / Se-1111R): thrS, Threonine--tRNA ligase (A9IRH6; by sequence model)
- Borrelia duttonii (strain Ly): thrS, Threonine--tRNA ligase (B5RMR3; by sequence model)
- Borrelia garinii subsp. bavariensis (strain ATCC BAA-2496 / DSM 23469 / PBi) (Borreliella bavariensis): thrS, Threonine--tRNA ligase (Q660F3; by sequence model)
- Borrelia hermsii (strain HS1 / DAH): thrS, Threonine--tRNA ligase (B2S162; by sequence model)
- Borrelia recurrentis (strain A1): thrS, Threonine--tRNA ligase (B5RQ59; by sequence model)
- Borrelia turicatae (strain 91E135): thrS, Threonine--tRNA ligase (A1R0E4; by sequence model)
- Borreliella afzelii (strain PKo) (Borrelia afzelii): thrS, Threonine--tRNA ligase (Q0SMD6; by sequence model)
- Borreliella burgdorferi (strain ATCC 35210 / DSM 4680 / CIP 102532 / B31) (Borrelia burgdorferi): thrS, Threonine--tRNA ligase (O51662; by sequence model)
- Borreliella burgdorferi (strain ZS7) (Borrelia burgdorferi): thrS, Threonine--tRNA ligase (B7J0G5; by sequence model)
- Bos taurus (Bovine): TARS3, Threonine--tRNA ligase 2, cytoplasmic (A6QNM8; by similarity); TARS1, Threonine--tRNA ligase 1, cytoplasmic (Q3ZBV8; by similarity)
- Brucella abortus (strain 2308): thrS, Threonine--tRNA ligase (Q2YQ07; by sequence model)
- Brucella abortus (strain S19): thrS, Threonine--tRNA ligase (B2S5S6; by sequence model)
- Brucella abortus biovar 1 (strain 9-941): thrS, Threonine--tRNA ligase (Q57D65; by sequence model)
- Brucella canis (strain ATCC 23365 / NCTC 10854 / RM-666): thrS, Threonine--tRNA ligase (A9M582; by sequence model)
- Brucella melitensis biotype 1 (strain ATCC 23456 / CCUG 17765 / NCTC 10094 / 16M): thrS, Threonine--tRNA ligase (Q8YH89; by sequence model)
- Brucella melitensis biotype 2 (strain ATCC 23457): thrS, Threonine--tRNA ligase (C0RJ44; by sequence model)
- Brucella suis (strain ATCC 23445 / NCTC 10510): thrS, Threonine--tRNA ligase (B0CGM0; by sequence model)
- Brucella suis biovar 1 (strain 1330): thrS, Threonine--tRNA ligase (Q8G0L8; by sequence model)
- Buchnera aphidicola subsp. Acyrthosiphon pisum (strain 5A): thrS, Threonine--tRNA ligase (B8D8S6; by sequence model)
- Buchnera aphidicola subsp. Acyrthosiphon pisum (strain APS) (Acyrthosiphon pisum symbiotic bacterium): thrS, Threonine--tRNA ligase (P57225; by sequence model)
- Buchnera aphidicola subsp. Acyrthosiphon pisum (strain Tuc7): thrS, Threonine--tRNA ligase (B8D730; by sequence model)
- Buchnera aphidicola subsp. Baizongia pistaciae (strain Bp): thrS, Threonine--tRNA ligase (P59554; by sequence model)
- Buchnera aphidicola subsp. Schizaphis graminum (strain Sg): thrS, Threonine--tRNA ligase (P46244; by sequence model)
- Burkholderia ambifaria (strain ATCC BAA-244 / DSM 16087 / CCUG 44356 / LMG 19182 / AMMD) (Burkholderia cepacia (strain AMMD)): thrS, Threonine--tRNA ligase (Q0BG06; by sequence model)
- Burkholderia ambifaria (strain MC40-6): thrS, Threonine--tRNA ligase (B1YP13; by sequence model)
- Burkholderia cenocepacia (strain ATCC BAA-245 / DSM 16553 / LMG 16656 / NCTC 13227 / J2315 / CF5610) (Burkholderia cepacia (strain J2315)): thrS, Threonine--tRNA ligase (B4E7I6; by sequence model)
- Burkholderia lata (strain ATCC 17760 / DSM 23089 / LMG 22485 / NCIMB 9086 / R18194 / 383): thrS, Threonine--tRNA ligase (Q39H55; by sequence model)
- Burkholderia mallei (strain ATCC 23344): thrS, Threonine--tRNA ligase (Q62KI2; by sequence model)
- Burkholderia mallei (strain NCTC 10229): thrS, Threonine--tRNA ligase (A2S2N6; by sequence model)
- Burkholderia mallei (strain NCTC 10247): thrS, Threonine--tRNA ligase (A3MJT8; by sequence model)
- Burkholderia mallei (strain SAVP1): thrS, Threonine--tRNA ligase (A1V3R3; by sequence model)
- Burkholderia multivorans (strain ATCC 17616 / 249): thrS, Threonine--tRNA ligase (A9ABF9; by sequence model)
- Burkholderia orbicola (strain MC0-3): thrS, Threonine--tRNA ligase (B1K091; by sequence model)
- Burkholderia pseudomallei (strain 1106a): thrS, Threonine--tRNA ligase (A3NUI4; by sequence model)
- Burkholderia pseudomallei (strain 1710b): thrS, Threonine--tRNA ligase (Q3JT13; by sequence model)
- Burkholderia pseudomallei (strain 668): thrS, Threonine--tRNA ligase (A3N8T1; by sequence model)
- Burkholderia pseudomallei (strain K96243): thrS, Threonine--tRNA ligase (Q63TM2; by sequence model)
- Burkholderia thailandensis (strain ATCC 700388 / DSM 13276 / CCUG 48851 / CIP 106301 / E264): thrS, Threonine--tRNA ligase (Q2SVD8; by sequence model)
- Burkholderia vietnamiensis (strain G4 / LMG 22486) (Burkholderia cepacia (strain R1808)): thrS, Threonine--tRNA ligase (A4JDU4; by sequence model)
- Caenorhabditis elegans: tars-1, Threonine--tRNA ligase, cytoplasmic (P52709)
- Caldanaerobacter subterraneus subsp. tengcongensis (strain DSM 15242 / JCM 11007 / NBRC 100824 / MB4) (Thermoanaerobacter tengcongensis): thrS, Threonine--tRNA ligase (Q8R9A4; by sequence model)
- Caldivirga maquilingensis (strain ATCC 700844 / DSM 13496 / JCM 10307 / IC-167): thrS, Threonine--tRNA ligase (A8MBZ5; by sequence model)
- Campylobacter concisus (strain 13826): thrS, Threonine--tRNA ligase (A7ZAZ7; by sequence model)
- Campylobacter curvus (strain 525.92): thrS, Threonine--tRNA ligase (A7GVZ2; by sequence model)
- Campylobacter hominis (strain ATCC BAA-381 / DSM 21671 / CCUG 45161 / LMG 19568 / NCTC 13146 / CH001A): thrS, Threonine--tRNA ligase (A7I107; by sequence model)
- Campylobacter jejuni (strain RM1221): thrS, Threonine--tRNA ligase (Q5HWW3; by sequence model)
- Campylobacter jejuni subsp. doylei (strain ATCC BAA-1458 / RM4099 / 269.97): thrS, Threonine--tRNA ligase (A7H1S0; by sequence model)
- Campylobacter jejuni subsp. jejuni serotype O:2 (strain ATCC 700819 / NCTC 11168): thrS, Threonine--tRNA ligase (Q9PIS3; by sequence model)
- Campylobacter jejuni subsp. jejuni serotype O:23/36 (strain 81-176): thrS, Threonine--tRNA ligase (A1VXT5; by sequence model)
- Campylobacter jejuni subsp. jejuni serotype O:6 (strain 81116 / NCTC 11828): thrS, Threonine--tRNA ligase (A8FK07; by sequence model)
- Campylobacter lari (strain RM2100 / D67 / ATCC BAA-1060): thrS, Threonine--tRNA ligase (B9KEB1; by sequence model)
- Carboxydothermus hydrogenoformans (strain ATCC BAA-161 / DSM 6008 / Z-2901): thrS, Threonine--tRNA ligase (Q3ABS6; by sequence model)
- Caulobacter sp. (strain K31): thrS, Threonine--tRNA ligase (B0T0Z7; by sequence model)
- Caulobacter vibrioides (strain ATCC 19089 / CIP 103742 / CB 15) (Caulobacter crescentus): thrS, Threonine--tRNA ligase (Q9AAX8; by sequence model)
- Caulobacter vibrioides (strain NA1000 / CB15N) (Caulobacter crescentus): thrS, Threonine--tRNA ligase (B8GZS7; by sequence model)
- Cellvibrio japonicus (strain Ueda107) (Pseudomonas fluorescens subsp. cellulosa): thrS, Threonine--tRNA ligase (B3PL16; by sequence model)
- Cenarchaeum symbiosum (strain A): thrS, Threonine--tRNA ligase (A0RU76; by similarity)
- Cereibacter sphaeroides (strain ATCC 17023 / DSM 158 / JCM 6121 / CCUG 31486 / LMG 2827 / NBRC 12203 / NCIMB 8253 / ATH 2.4.1.) (Rhodobacter sphaeroides): thrS, Threonine--tRNA ligase (Q3J0X4; by sequence model)
- Cereibacter sphaeroides (strain ATCC 17025 / ATH 2.4.3) (Rhodobacter sphaeroides): thrS, Threonine--tRNA ligase (A4WQU1; by sequence model)
- Cereibacter sphaeroides (strain ATCC 17029 / ATH 2.4.9) (Rhodobacter sphaeroides): thrS, Threonine--tRNA ligase (A3PLC6; by sequence model)
- Cereibacter sphaeroides (strain KD131 / KCTC 12085) (Rhodobacter sphaeroides): thrS, Threonine--tRNA ligase (B9KKC7; by sequence model)
- Chelativorans sp. (strain BNC1): thrS, Threonine--tRNA ligase (Q11JM1; by sequence model)
- Chlamydia abortus (strain DSM 27085 / S26/3) (Chlamydophila abortus): thrS, Threonine--tRNA ligase (Q5L4T1; by sequence model)
- Chlamydia caviae (strain ATCC VR-813 / DSM 19441 / 03DC25 / GPIC) (Chlamydophila caviae): thrS, Threonine--tRNA ligase (Q821I3; by sequence model)
- Chlamydia felis (strain Fe/C-56) (Chlamydophila felis): thrS, Threonine--tRNA ligase (Q256F9; by sequence model)
- Chlamydia muridarum (strain MoPn / Nigg): thrS, Threonine--tRNA ligase (Q9PJF9; by sequence model)
- Chlamydia pneumoniae (Chlamydophila pneumoniae): thrS, Threonine--tRNA ligase (Q9Z7A0; by sequence model)
- Chlamydia trachomatis serovar A (strain ATCC VR-571B / DSM 19440 / HAR-13): thrS, Threonine--tRNA ligase (Q3KLB6; by sequence model)
- Chlamydia trachomatis serovar D (strain ATCC VR-885 / DSM 19411 / UW-3/Cx): thrS, Threonine--tRNA ligase (O84585; by sequence model)
- Chlamydia trachomatis serovar L2 (strain ATCC VR-902B / DSM 19102 / 434/Bu): thrS, Threonine--tRNA ligase (B0B8F5; by sequence model)
- Chlamydia trachomatis serovar L2b (strain UCH-1/proctitis): thrS, Threonine--tRNA ligase (B0BA34; by sequence model)
- Chlorobaculum tepidum (strain ATCC 49652 / DSM 12025 / NBRC 103806 / TLS) (Chlorobium tepidum): thrS, Threonine--tRNA ligase (Q8KAN0; by sequence model)
- Chlorobium chlorochromatii (strain CaD3): thrS, Threonine--tRNA ligase (Q3APV9; by sequence model)
- Chlorobium limicola (strain DSM 245 / NBRC 103803 / 6330): thrS, Threonine--tRNA ligase (B3EEC1; by sequence model)
- Chlorobium phaeobacteroides (strain BS1): thrS, Threonine--tRNA ligase (B3EKG9; by sequence model)
- Chlorobium phaeovibrioides (strain DSM 265 / 1930) (Prosthecochloris vibrioformis (strain DSM 265)): thrS, Threonine--tRNA ligase (A4SCK4; by sequence model)
- Chloroherpeton thalassium (strain ATCC 35110 / GB-78): thrS, Threonine--tRNA ligase (B3QUU7; by sequence model)
- Chromobacterium violaceum (strain ATCC 12472 / DSM 30191 / JCM 1249 / CCUG 213 / NBRC 12614 / NCIMB 9131 / NCTC 9757 / MK): thrS, Threonine--tRNA ligase (Q7NYC6; by sequence model)
- Chromohalobacter israelensis (strain ATCC BAA-138 / DSM 3043 / CIP 106854 / NCIMB 13768 / 1H11) (Chromohalobacter salexigens): thrS, Threonine--tRNA ligase (Q1QWK7; by sequence model)
- Citrifermentans bemidjiense (strain ATCC BAA-1014 / DSM 16622 / JCM 12645 / Bem) (Geobacter bemidjiensis): thrS, Threonine--tRNA ligase (B5EBX9; by sequence model)
- Clostridioides difficile (strain 630) (Peptoclostridium difficile): thrS, Threonine--tRNA ligase (Q189B8; by sequence model)
- Clostridium acetobutylicum (strain ATCC 824 / DSM 792 / JCM 1419 / IAM 19013 / LMG 5710 / NBRC 13948 / NRRL B-527 / VKM B-1787 / 2291 / W): thrS, Threonine--tRNA ligase (Q97GK4; by sequence model)
- Clostridium botulinum (strain 657 / Type Ba4): thrS, Threonine--tRNA ligase (C3KTK0; by sequence model)
- Clostridium botulinum (strain ATCC 19397 / Type A): thrS, Threonine--tRNA ligase (A7FY87; by sequence model)
- Clostridium botulinum (strain Alaska E43 / Type E3): thrS, Threonine--tRNA ligase (B2UYW3; by sequence model)
- Clostridium botulinum (strain Eklund 17B / Type B): thrS, Threonine--tRNA ligase (B2TIT5; by sequence model)
- Clostridium botulinum (strain Hall / ATCC 3502 / NCTC 13319 / Type A): thrS, Threonine--tRNA ligase (A5I6L8; by sequence model)
- Clostridium botulinum (strain Kyoto / Type A2): thrS, Threonine--tRNA ligase (C1FKN0; by sequence model)
- Clostridium botulinum (strain Langeland / NCTC 10281 / Type F): thrS, Threonine--tRNA ligase (A7GI05; by sequence model)
- Clostridium botulinum (strain Loch Maree / Type A3): thrS, Threonine--tRNA ligase (B1L0T7; by sequence model)
- Clostridium botulinum (strain Okra / Type B1): thrS, Threonine--tRNA ligase (B1IMV3; by sequence model)
- Clostridium kluyveri (strain ATCC 8527 / DSM 555 / NBRC 12016 / NCIMB 10680 / K1): thrS, Threonine--tRNA ligase (A5N258; by sequence model)
- Clostridium kluyveri (strain NBRC 12016): thrS, Threonine--tRNA ligase (B9E5W0; by sequence model)
- Clostridium novyi (strain NT): thrS, Threonine--tRNA ligase (A0PZN1; by sequence model)
- Clostridium perfringens (strain 13 / Type A): thrS, Threonine--tRNA ligase (Q8XI02; by sequence model)
- Clostridium perfringens (strain ATCC 13124 / DSM 756 / JCM 1290 / NCIMB 6125 / NCTC 8237 / Type A): thrS, Threonine--tRNA ligase (Q0TMX8; by sequence model)
- Clostridium perfringens (strain SM101 / Type A): thrS, Threonine--tRNA ligase (Q0SQM4; by sequence model)
- Clostridium tetani (strain Massachusetts / E88): thrS, Threonine--tRNA ligase (Q891T0; by sequence model)
- Colwellia psychrerythraea (strain 34H / ATCC BAA-681) (Vibrio psychroerythus): thrS, Threonine--tRNA ligase (Q480A9; by sequence model)
- Corynebacterium aurimucosum (strain ATCC 700975 / DSM 44827 / CIP 107346 / CN-1) (Corynebacterium nigricans): thrS, Threonine--tRNA ligase (C3PGS1; by sequence model)
- Corynebacterium diphtheriae (strain ATCC 700971 / NCTC 13129 / Biotype gravis): thrS, Threonine--tRNA ligase (Q6NGW2; by sequence model)
- Corynebacterium efficiens (strain DSM 44549 / YS-314 / AJ 12310 / JCM 11189 / NBRC 100395): thrS, Threonine--tRNA ligase (Q8FPJ3; by sequence model)
- Corynebacterium glutamicum (strain ATCC 13032 / DSM 20300 / JCM 1318 / BCRC 11384 / CCUG 27702 / LMG 3730 / NBRC 12168 / NCIMB 10025 / NRRL B-2784 / 534): thrS, Threonine--tRNA ligase (Q8NPZ0; by sequence model)
- Corynebacterium jeikeium (strain K411): thrS, Threonine--tRNA ligase (Q4JVC7; by sequence model)
- Coxiella burnetii (strain RSA 493 / Nine Mile phase I): thrS, Threonine--tRNA ligase (Q83C10; by sequence model)
- Cupriavidus necator (strain ATCC 17699 / DSM 428 / KCTC 22496 / NCIMB 10442 / H16 / Stanier 337) (Ralstonia eutropha): thrS, Threonine--tRNA ligase (Q0KBZ3; by sequence model)
- Cupriavidus pinatubonensis (strain JMP 134 / LMG 1197) (Cupriavidus necator (strain JMP 134)): thrS, Threonine--tRNA ligase (Q472N7; by sequence model)
- Cupriavidus taiwanensis (strain DSM 17343 / BCRC 17206 / CCUG 44338 / CIP 107171 / LMG 19424 / R1) (Ralstonia taiwanensis (strain LMG 19424)): thrS, Threonine--tRNA ligase (B3R4J1; by sequence model)
- Cutibacterium acnes (strain DSM 16379 / KPA171202) (Propionibacterium acnes): thrS, Threonine--tRNA ligase (Q6A8U3; by sequence model)
- Cytophaga hutchinsonii (strain ATCC 33406 / DSM 1761 / CIP 103989 / NBRC 15051 / NCIMB 9469 / D465): thrS, Threonine--tRNA ligase (Q11UK3; by sequence model)
- Dechloromonas aromatica (strain RCB): thrS, Threonine--tRNA ligase (Q47CM4; by sequence model)
- Dehalococcoides mccartyi (strain ATCC BAA-2100 / JCM 16839 / KCTC 5957 / BAV1): thrS, Threonine--tRNA ligase (A5FRB3; by sequence model)
- Dehalococcoides mccartyi (strain ATCC BAA-2266 / KCTC 15142 / 195) (Dehalococcoides ethenogenes (strain 195)): thrS, Threonine--tRNA ligase (Q3Z8G2; by sequence model)
- Dehalococcoides mccartyi (strain CBDB1): thrS, Threonine--tRNA ligase (Q3ZXB5; by sequence model)
- Deinococcus deserti (strain DSM 17065 / CIP 109153 / LMG 22923 / VCD115): thrS, Threonine--tRNA ligase (C1D0W2; by sequence model)
- Deinococcus geothermalis (strain DSM 11300 / CIP 105573 / AG-3a): thrS, Threonine--tRNA ligase (Q1IY82; by sequence model)
- Deinococcus radiodurans (strain ATCC 13939 / DSM 20539 / JCM 16871 / CCUG 27074 / LMG 4051 / NBRC 15346 / NCIMB 9279 / VKM B-1422 / R1): thrS, Threonine--tRNA ligase (Q9RSP3; by sequence model)
- Delftia acidovorans (strain DSM 14801 / SPH-1): thrS, Threonine--tRNA ligase (A9C3D4; by sequence model)
- Desulfatibacillum aliphaticivorans: thrS, Threonine--tRNA ligase (B8FN26; by sequence model)
- Desulforamulus reducens (strain ATCC BAA-1160 / DSM 100696 / MI-1) (Desulfotomaculum reducens): thrS, Threonine--tRNA ligase (A4J4Y7; by sequence model)
- Desulforapulum autotrophicum (strain ATCC 43914 / DSM 3382 / VKM B-1955 / HRM2) (Desulfobacterium autotrophicum): thrS, Threonine--tRNA ligase (C0QAP1; by sequence model)
- Desulfosudis oleivorans (strain DSM 6200 / JCM 39069 / Hxd3) (Desulfococcus oleovorans): thrS, Threonine--tRNA ligase (A9A078; by sequence model)
- Desulfovibrio desulfuricans (strain ATCC 27774 / DSM 6949 / MB): thrS, Threonine--tRNA ligase (B8J4E4; by sequence model)
- Dichelobacter nodosus (strain VCS1703A): thrS, Threonine--tRNA ligase (A5EVK6; by sequence model)
- Dictyostelium discoideum (Social amoeba): thrS1, Probable threonine--tRNA ligase 1, cytoplasmic (Q54J66); thrS2, Probable threonine--tRNA ligase 2, cytoplasmic (Q8MP20)
- Dinoroseobacter shibae (strain DSM 16493 / NCIMB 14021 / DFL 12): thrS, Threonine--tRNA ligase (A8LQX9; by sequence model)
- Ectopseudomonas mendocina (strain ymp) (Pseudomonas mendocina): thrS, Threonine--tRNA ligase (A4XTS1; by sequence model)
- Edwardsiella ictaluri (strain 93-146): thrS, Threonine--tRNA ligase (C5B846; by sequence model)
- Ehrlichia canis (strain Jake): thrS, Threonine--tRNA ligase (Q3YQP0; by sequence model)
- Ehrlichia chaffeensis (strain ATCC CRL-10679 / Arkansas): thrS, Threonine--tRNA ligase (Q2GI92; by sequence model)
- Ehrlichia ruminantium (strain Gardel): thrS, Threonine--tRNA ligase (Q5FGP1; by sequence model)
- Ehrlichia ruminantium (strain Welgevonden): thrS, Threonine--tRNA ligase (Q5H9Z4; by sequence model)
- Ehrlichia sennetsu (strain ATCC VR-367 / Miyayama) (Neorickettsia sennetsu): thrS, Threonine--tRNA ligase (Q2GEB1; by sequence model)
- Encephalitozoon cuniculi (strain GB-M1) (Microsporidian parasite): ECU07_1570, Probable threonine--tRNA ligase, cytoplasmic (Q8SRH2)
- Enterobacter sp. (strain 638): thrS, Threonine--tRNA ligase (A4W9M3; by sequence model)
- Enterococcus faecalis (strain ATCC 700802 / V583): thrS, Threonine--tRNA ligase (Q830D0; by sequence model)
- Enterocytozoon bieneusi (strain H348) (Microsporidian parasite): EBI_22768, Probable threonine--tRNA ligase, cytoplasmic (B7XIA1)
- Erwinia tasmaniensis (strain DSM 17950 / CFBP 7177 / CIP 109463 / NCPPB 4357 / Et1/99): thrS, Threonine--tRNA ligase (B2VEM1; by sequence model)
- Erythrobacter litoralis (strain HTCC2594): thrS, Threonine--tRNA ligase (Q2N6X5; by sequence model)
- Escherichia coli (strain 55989 / EAEC): thrS, Threonine--tRNA ligase (B7L6J2; by sequence model)
- Escherichia coli (strain ATCC 8739 / DSM 1576 / NBRC 3972 / NCIMB 8545 / WDCM 00012 / Crooks): thrS, Threonine--tRNA ligase (B1IPK9; by sequence model)
- Escherichia coli (strain K12 / DH10B): thrS, Threonine--tRNA ligase (B1XGI1; by sequence model)
- Escherichia coli (strain K12 / MC4100 / BW2952): thrS, Threonine--tRNA ligase (C4ZYI1; by sequence model)
- Escherichia coli (strain SE11): thrS, Threonine--tRNA ligase (B6IBD7; by sequence model)
- Escherichia coli (strain SMS-3-5 / SECEC): thrS, Threonine--tRNA ligase (B1LE12; by sequence model)
- Escherichia coli (strain UTI89 / UPEC): thrS, Threonine--tRNA ligase (Q1RB76; by sequence model)
- Escherichia coli O127:H6 (strain E2348/69 / EPEC): thrS, Threonine--tRNA ligase (B7USA2; by sequence model)
- Escherichia coli O139:H28 (strain E24377A / ETEC): thrS, Threonine--tRNA ligase (A7ZMI6; by sequence model)
- Escherichia coli O157:H7: thrS, Threonine--tRNA ligase (Q8XE27; by sequence model)
- Escherichia coli O157:H7 (strain EC4115 / EHEC): thrS, Threonine--tRNA ligase (B5YQ07; by sequence model)
- Escherichia coli O17:K52:H18 (strain UMN026 / ExPEC): thrS, Threonine--tRNA ligase (B7N556; by sequence model)
- Escherichia coli O1:K1 / APEC: thrS, Threonine--tRNA ligase (A1ABQ2; by sequence model)
- Escherichia coli O45:K1 (strain S88 / ExPEC): thrS, Threonine--tRNA ligase (B7MAS9; by sequence model)
- Escherichia coli O6:H1 (strain CFT073 / ATCC 700928 / UPEC): thrS, Threonine--tRNA ligase (P0A8M4; by sequence model)
- Escherichia coli O6:K15:H31 (strain 536 / UPEC): thrS, Threonine--tRNA ligase (Q0THB0; by sequence model)
- Escherichia coli O7:K1 (strain IAI39 / ExPEC): thrS, Threonine--tRNA ligase (B7NT58; by sequence model)
- Escherichia coli O8 (strain IAI1): thrS, Threonine--tRNA ligase (B7M1C7; by sequence model)
- Escherichia coli O81 (strain ED1a): thrS, Threonine--tRNA ligase (B7MVJ7; by sequence model)
- Escherichia coli O9:H4 (strain HS): thrS, Threonine--tRNA ligase (A8A0R2; by sequence model)
- Escherichia fergusonii (strain ATCC 35469 / DSM 13698 / CCUG 18766 / IAM 14443 / JCM 21226 / LMG 7866 / NBRC 102419 / NCTC 12128 / CDC 0568-73): thrS, Threonine--tRNA ligase (B7LQ71; by sequence model)
- Exiguobacterium sp. (strain ATCC BAA-1283 / AT1b): thrS, Threonine--tRNA ligase (C4L461; by sequence model)
- Finegoldia magna (strain ATCC 29328 / DSM 20472 / WAL 2508) (Peptostreptococcus magnus): thrS, Threonine--tRNA ligase (B0S169; by sequence model)
